Purine - Thermotogales
Thermotogales, RegPrecise 3

Biological process: Purine metabolism
Effector: Adenine; Guanine
Regulator family: RF00167
Regulator type: RNA regulatory element
Genomes: Petrotoga mobilis SJ95 (6 genes); Thermotoga lettingae TMO (10 genes)

Regulated gene orthologs, most conserved first:
- purE (Phosphoribosylaminoimidazole carboxylase catalytic subunit (EC 4.1.1.21)): 2 of 2 genomes (Pmob_1955, Tlet_1917)
- purC (Phosphoribosylaminoimidazole-succinocarboxamide synthase (EC 6.3.2.6)): 2 of 2 genomes (Pmob_1956, Tlet_1916)
- purS (Phosphoribosylformylglycinamidine synthase, PurS subunit (EC 6.3.5.3)): 2 of 2 genomes (Pmob_1957, Tlet_1915)
- purQ (Phosphoribosylformylglycinamidine synthase, glutamine amidotransferase subunit (EC 6.3.5.3)): 2 of 2 genomes (Pmob_1958, Tlet_1914)
- purL (Phosphoribosylformylglycinamidine synthase, synthetase subunit (EC 6.3.5.3)): 2 of 2 genomes (Pmob_1959, Tlet_1913)
- purF (Amidophosphoribosyltransferase (EC 2.4.2.14)): 2 of 2 genomes (Pmob_1960, Tlet_1912)
- purM (Phosphoribosylformylglycinamidine cyclo-ligase (EC 6.3.3.1)): 1 of 2 genomes (Tlet_1911)
- purN (Phosphoribosylglycinamide formyltransferase (EC 2.1.2.2)): 1 of 2 genomes (Tlet_1910)
- purH (IMP cyclohydrolase (EC 3.5.4.10) / Phosphoribosylaminoimidazolecarboxamide formyltransferase (EC 2.1.2.3)): 1 of 2 genomes (Tlet_1909)
- purD (Phosphoribosylamine--glycine ligase (EC 6.3.4.13)): 1 of 2 genomes (Tlet_1908)
